SynGO synapse annotation of RELN
Organism: Macaca mulatta
Type: Gene Ontology causal activity model
Rationale: Figure 5: "Electron micrographs of ultrathin sections of Reln immunolabeling in the patas PFC layers I and II. (A) Immunoperoxidase reaction product in a dendritic spine is concentrated in the area of the postsynaptic density as well as the surrounding dendritic plasma membrane. (B) Double-immunolabeling showing the colocalization of Reln (immunoperoxidase-diaminobenzidine) and integrin α3-subunit (silver-enhanced 1-nm ImmunoGold) in ultrathin sections from patas PFC layers I and II. Both dendritic processes present in this electron micrograph are immunopositive for Reln and integrin α3-subunit.". Experimental description: Erythrocebus pata was used for EM in Figure 5, but this species is poorly annotated. Hence, we selected the RELN protein from the (relatively) proximate species (in terms of phylogenetic distance) Rhesus macaque "The mouse mAb Reln 142 (1:500), which was raised against the N-terminal region (amino acid residues 40-189), was a generous gift from A. Goffinet (Fac Univ Notre-Dames de la Paix School of Medicine, Namur, Belgium)"

Annotated activities:
1. activity of RELN [electron microscopy, immunodetection assay: PMID 10725376]
   occurs in: postsynaptic density (part of cerebral cortex) [PMID 10725376]

Gene products: RELN